Reaction: (2E)-2-hydroxypenta-2,4-dienoate (MNXM1107795) + H2O (WATER) = (S)-4-hydroxy-2-oxopentanoate (MNXM1364820)
Mass and charge balanced.

The same reaction in each source database:
- MetaCyc: (2E)-2-hydroxypenta-2,4-dienoate + H2O = (S)-4-hydroxy-2-oxopentanoate
- ModelSEED: H2O + Oxopent-4-enoate = 4-Hydroxy-2-oxovalerate

Names: (2E)-2-hydroxypenta-2,4-dienoate hydratase; R02601; 2-oxopent-4-enoate hydratase; 2-oxopent-4-enoate hydratase(m-xylene)
EC numbers: 4.2.1; 4.2.1.80 (2-oxopent-4-enoate hydratase)
Source identifiers: MetaCyc RXN-13458, ModelSEED rxn01893
MetaNetX MNXR198697
